Adenosylcobalamin biosynthesis in Methanopyrus kandleri (strain AV19 / DSM 6324 / JCM 9639 / NBRC 100938)

Class: Cofactor biosynthesis

Member: Probable cobyric acid synthase, gene cobQ (MK1414), UniProt Q8TVH5
  Function: Catalyzes amidations at positions B, D, E, and G on adenosylcobyrinic A,C-diamide. NH(2) groups are provided by glutamine, and one molecule of ATP is hydrogenolyzed for each amidation.
  Evidence for the pathway: by sequence model

Sub-pathway: cob(II)yrinate a,c-diamide from sirohydrochlorin (anaerobic route)
Step 1 of 10: Sirohydrochlorin cobaltochelatase, gene cbiX (MK0428), UniProt Q8TY77, EC 4.99.1.3, 4.99.1.11
  Co-sirohydrochlorin + 2 H(+) = sirohydrochlorin + Co(2+) [RHEA:15893]
  Ni-sirohydrochlorin + 2 H(+) = sirohydrochlorin + Ni(2+) [RHEA:52796]
  Function: Catalyzes the insertion of Co(2+) into sirohydrochlorin as part of the anaerobic pathway to cobalamin biosynthesis. Involved in the biosynthesis of the unique nickel-containing tetrapyrrole coenzyme F430, the prosthetic group of methyl-coenzyme M reductase (MCR), which plays a key role in methanogenesis and anaerobic methane oxidation. Catalyzes the insertion of Ni(2+) into sirohydrochlorin to yield Ni-sirohydrochlorin.
  Evidence for the pathway: by sequence model
Step 6 of 10: Cobalt-precorrin-5B C(1)-methyltransferase, gene cbiD (MK0334), UniProt Q8TYG5, EC 2.1.1.195
  Co-precorrin-5B + S-adenosyl-L-methionine = Co-precorrin-6A + S-adenosyl-L-homocysteine [RHEA:26285]
  Evidence for the pathway: by sequence model

Sub-pathway: adenosylcobalamin from cob(II)yrinate a,c-diamide
Step 7 of 7: Adenosylcobinamide-GDP ribazoletransferase, gene cobS (MK1671), UniProt Q8TUT2, EC 2.7.8.26
  alpha-ribazole + adenosylcob(III)inamide-GDP = adenosylcob(III)alamin + GMP + H(+) [RHEA:16049]
  alpha-ribazole 5'-phosphate + adenosylcob(III)inamide-GDP = adenosylcob(III)alamin 5'-phosphate + GMP + H(+) [RHEA:23560]
  Cofactors: Mg(2+)
  Location: Cell membrane; Multi-pass membrane protein
  Function: Joins adenosylcobinamide-GDP and alpha-ribazole to generate adenosylcobalamin (Ado-cobalamin). Also synthesizes adenosylcobalamin 5'-phosphate from adenosylcobinamide-GDP and alpha-ribazole 5'-phosphate.
  Evidence for the pathway: by sequence model
